NMDA receptor complex (NR2A, NR2B, NR1, PSD-95, SynGAP, CaMK-II)
Rattus norvegicus, CORUM

The authors analyse the links between NMDAR subtypes, Ras-ERK signaling, and AMPAR trafficking. They find that NR2A and NR2B have antagonistic actions on Ras-ERK activation and AMPAR distribution in mature neurons. NR2A-NMDARs promote, whereas NR2B-NMDARs inhibit, the surface expression of GluR1 - primarily by regulating GluR1 surface insertion.

Functions: intracellular protein transport; protein targeting; protein transport; ion channel activity; small GTPase mediated signal transduction; glutamate receptor signaling pathway; signaling; response to stimulus; plasma membrane
Cell line: mature hippocampal neurons
Purification: coimmunoprecipitation
Reference: PMID 15924861

Subunits (6):
- Camk2a (calcium/calmodulin-dependent protein kinase II alpha): Calcium/calmodulin-dependent protein kinase type II subunit alpha
- Dlg4 (discs large MAGUK scaffold protein 4): Disks large homolog 4
- Grin1 (glutamate ionotropic receptor NMDA type subunit 1): Glutamate receptor ionotropic, NMDA 1
- Grin2a (glutamate ionotropic receptor NMDA type subunit 2A): Glutamate receptor ionotropic, NMDA 2A
- Grin2b (glutamate ionotropic receptor NMDA type subunit 2B): Glutamate receptor ionotropic, NMDA 2B
- Syngap1 (synaptic Ras GTPase activating protein 1): Ras/Rap GTPase-activating protein SynGAP
